iLF82_1304: Methionine Metabolism
Organism: Escherichia coli LF82
14 reactions and 13 genes.

1. S-adenosylhomocysteine nucleosidase (AHCYSNS), EC 3.2.2.9
   S-Adenosyl-L-homocysteine + H2O => Adenine + S-Ribosyl-L-homocysteine  (cytosol)
   Genes: mtn [LF82_1409]

2. S-ribosylhomocysteine cleavage enzyme (RHCCE), EC 4.4.1.21
   S-Ribosyl-L-homocysteine => 4,5-dihydroxy-2,3-pentanedione + L-Homocysteine  (cytosol)
   Genes: luxS [LF82_1237]

3. 4,5-dihydroxy-2,3-pentanedione cyclization (spontaneous) (DHPTDCs2)
   4,5-dihydroxy-2,3-pentanedione => (2R,4S)-2-methyl-2,4-dihydroxydihydrofuran-3-one  (cytosol)
   Genes: none (spontaneous)

4. (2R,4S)-2-methyl-2,3,3,4-tetrahydroxytetrahydrofuran synthesis (spontaneous) (MTHTHFSs)
   H2O + (2R,4S)-2-methyl-2,4-dihydroxydihydrofuran-3-one => (2R,4S)-2-methyl-2,3,3,4-tetrahydroxytetrahydrofuran  (cytosol)
   Genes: none (spontaneous)

5. 4,5-dihydroxy-2,3-pentanedione cyclization (spontaneous) (DHPTDCs)
   4,5-dihydroxy-2,3-pentanedione => H2O + 4-hydroxy-5-methyl-3(2H)-furanone  (cytosol)
   Genes: none (spontaneous)

6. Methionine synthase (METS), EC 2.1.1.13
   5-Methyltetrahydrofolate + L-Homocysteine => H+ + L-Methionine + 5,6,7,8-Tetrahydrofolate  (cytosol)
   Genes: metH [LF82_1323] or metE [LF82_1320]

7. Methionine adenosyltransferase (METAT), EC 2.5.1.6
   ATP + H2O + L-Methionine => S-Adenosyl-L-methionine + Phosphate + Diphosphate  (cytosol)
   Genes: metK [LF82_1326]

8. Methionine oxidation (spontaneous) (METOX1s)
   Hydrogen peroxide + L-Methionine => H2O + L-Methionine Sulfoxide  (cytosol)
   Genes: none (spontaneous)

9. L-methionine-S-oxide reductase (METSOXR1), EC 1.8.4.14, 1.8.4.13
   L-Methionine Sulfoxide + Reduced thioredoxin => H2O + L-Methionine + Oxidized thioredoxin  (cytosol)
   Genes: (msrA [LF82_1401] and trxC [LF82_2324]) or (msrA [LF82_1401] and trxA [LF82_2322])

10. Methionine oxidation 2 (spontaneous) (METOX2s)
   Hydrogen peroxide + L-Methionine => H2O + L-methionine-R-sulfoxide  (cytosol)
   Genes: none (spontaneous)

11. L-methionine-R-sulfoxide reductase (METSOXR2), EC 1.8.4.14
   L-methionine-R-sulfoxide + Reduced thioredoxin => H2O + L-Methionine + Oxidized thioredoxin  (cytosol)
   Genes: (msrB [LF82_1402] and trxC [LF82_2324]) or (msrB [LF82_1402] and trxA [LF82_2322])

12. Homoserine O-succinyltransferase (HSST), EC 2.3.1.46
   L-Homoserine + Succinyl-CoA => CoA + O-Succinyl-L-homoserine  (cytosol)
   Genes: metA [LF82_1317]

13. O-succinylhomoserine lyase (L-cysteine) (SHSL1), EC 2.5.1.48
   L-Cysteine + O-Succinyl-L-homoserine => L-Cystathionine + H+ + Succinate  (cytosol)
   Genes: metB [LF82_1318]

14. Cystathionine b-lyase (CYSTL), EC 4.4.1.8
   L-Cystathionine + H2O => L-Homocysteine + Ammonium + Pyruvate  (cytosol)
   Genes: malY [LF82_1268] or metC [LF82_1319]